Reaction: Bromobenzene-3,4-dihydrodiol <=> 4-Bromocatechol
KEGG reaction R07078

## Equation
Bromobenzene-3,4-dihydrodiol <=> 4-Bromocatechol

## Compounds
* 4-Bromocatechol (C14843, C6H5BrO2)
* Bromobenzene-3,4-dihydrodiol (C14844, C6H7BrO2)

## Substrate-product pairs
* 4-Bromocatechol / Bromobenzene-3,4-dihydrodiol (RC00386)

## Pathways
* Metabolism of xenobiotics by cytochrome P450 (map00980)

## Comment
* unclear reaction
